IDNK (Homo sapiens): relations recorded in HumanCyc
These relations were computed from reaction records, so a cited paper may support only one of the underlying steps.

IDNK catalyses a step that precedes the step catalysed by PGD [PMID 3858849, 24896608].
IDNK controls consumption of D-gluconate [PMID 24896608].
IDNK controls production of 6-phosphonatooxy-D-gluconate [PMID 24896608].